Regulatory role of the IPs in immune surveillance in PB CD34+ Cells of PMF JAK2V617F mutated patients
Immunoproteasome Genes Are Modulated in CD34+ JAK2V617F Mutated Cells from Primary Myelofibrosis Patients. Michelino Di Rosa, et al. Int J Mol Sci. 2020 Apr;21(8):2926. PMC7216198, F8

Regulatory role of the IPs in immune surveillance in PB CD34+ Cells of PMF JAK2V617F mutated patients. The activation of JAK2 pathway, in a classical manner through the binding of IFNG to its receptor (IFNGR1/2) or through the JAK2V617F mutation, induces the expression of the immunoproteasome-specific subunits β1i (PSMB9), β2i (PSMB10), β5i (PSMB8), PA28 (PSME1), and PA28 (PSME2) (via STAT1 and IRF1) that result in the preferred assembly of the immunoproteasome over the regular proteasome. The resulting immuno-peptidome more effectively binds to MHC class I molecules (induced during the activation of JAK2), such that after processing in the endoplasmic reticulum (ER) (TAP1 and TAP2) and Golgi apparatus the individual peptides presented on the cell surface can be recognized by T-cell receptors on CD8+ cells, initiating an immune response (increased ARG1 expression is known to result in arginine deficiency, which leads to immunosuppression by impairing lymphocyte proliferation and activation).

Possible Homo sapiens genes, matched automatically to the figure's text: IFNG, ARG1, HLA-A, STAT1, PSME1, PSME2, IRF1, TAP1, TAP2, B2M, CD34
